Reaction: NADH + (S)-(-)-citronellal = (1S,6R)-isopiperitenol + NAD(+)
Not balanced or not checked.
Compounds:
- NADH (MNXM10; chebi:57945), C21H27N7O14P2, charge -2, SMILES NC(=O)C1=CN([C@@H]2O[C@H](COP(=O)([O-])OP(=O)([O-])OC[C@H]3O[C@@H](N4C=NC5=C4N=CN=C5N)[C@H](O)[C@@H]3O)[C@@H](O)[C@H]2O)C=CC1
- (S)-(-)-citronellal (MNXM6560; chebi:368), C10H18O, charge 0, SMILES CC(C)=CCC[C@H](C)CC=O
- (1S,6R)-isopiperitenol (MNXM2038; chebi:15406), C10H16O, charge 0, SMILES C=C(C)[C@H]1CCC(C)=C[C@@H]1O
- NAD(+) (MNXM8; chebi:57540), C21H26N7O14P2, charge -1, SMILES NC(=O)C1=CC=C[N+]([C@@H]2O[C@H](COP(=O)([O-])OP(=O)([O-])OC[C@H]3O[C@@H](N4C=NC5=C4N=CN=C5N)[C@H](O)[C@@H]3O)[C@@H](O)[C@H]2O)=C1

The same reaction in each source database:
- ModelSEED: NAD + 3 H+ + (-)-trans-Isopiperitenol = NADH + (S)-(-)-Citronellal

Names: alcohol dehydrogenase [NAD(P)+]; ALCOHOL-DEHYDROGENASE-NADP+-RXN.c.metaexp.CPD-263_CPD-7986_NAD_NADH; alcohol dehydrogenase [NAD(P)]; alcohol:NAD(P)+ oxidoreductase; aldehyde reductase (NADPH/NADH); retinal reductase; alcohol dehydrogenase [NAD(P)(+)]
EC numbers: 1.1.1.71 (alcohol dehydrogenase [NAD(P)(+)])
Source identifiers: ModelSEED rxn36043
MetaNetX MNXR181378
